Heme O biosynthesis in Acinetobacter baumannii (strain AB307-0294)

Class: Porphyrin-containing compound metabolism

Sub-pathway: heme O from protoheme
Step 1 of 1: Protoheme IX farnesyltransferase, gene cyoE (ABBFA_001294), UniProt B7H0K1, EC 2.5.1.141
  heme b + (2E,6E)-farnesyl diphosphate + H2O = Fe(II)-heme o + diphosphate [RHEA:28070]
  Location: Cell inner membrane; Multi-pass membrane protein
  Function: Converts heme B (protoheme IX) to heme O by substitution of the vinyl group on carbon 2 of heme B porphyrin ring with a hydroxyethyl farnesyl side group.
  Evidence for the pathway: by sequence model
